complement gpcr
Organism: Homo sapiens
Source: HGNC, functional category of intercellular communication
Parent category: receptor

Members (3):
- C3AR1, C5AR1, C5AR2